Mef2c (MGI:MGI:99458)
Organism: Mus musculus
Type: Gene Ontology causal activity model

Annotated activities:
- Mef2c has DNA binding [direct assay: PMID 14762206]
- Mef2c has DNA-binding transcription activator activity, RNA polymerase II-specific; input Myom1 [direct assay: PMID 17875930]
- Mef2c has DNA-binding transcription activator activity, RNA polymerase II-specific [direct assay: PMID 8506376]
- Mef2c has DNA-binding transcription activator activity, RNA polymerase II-specific; input Myom2 [direct assay: PMID 17875930]
- Mef2c has DNA-binding transcription factor activity [direct assay: PMID 12130539]
- Mef2c has DNA-binding transcription factor activity, RNA polymerase II-specific; input Mir1a-2 [direct assay: PMID 18093911]
- Mef2c has DNA-binding transcription factor activity, RNA polymerase II-specific; input Dlx6 [direct assay: PMID 17420000]
- Mef2c has DNA-binding transcription factor activity, RNA polymerase II-specific; input Dlx5 [direct assay: PMID 17420000]
- Mef2c has DNA-binding transcription factor activity, RNA polymerase II-specific; input Mir133a-1 [direct assay: PMID 18093911]
- Mef2c has RNA polymerase II cis-regulatory region sequence-specific DNA binding; input Hcn4 [direct assay: PMID 19477969]
- Mef2c has chromatin binding [direct assay: PMID 18086704]
- Mef2c has cis-regulatory region sequence-specific DNA binding; input Trim72 [direct assay: PMID 20399744]
- Mef2c has cis-regulatory region sequence-specific DNA binding; input Srpk3 [direct assay: PMID 16140986]
- Mef2c acts causally upstream of or within positive regulation of transcription by RNA polymerase II (input Dlx6) [genetic interaction: PMID 17420000]
- Mef2c acts causally upstream of or within heart development (results in development of heart) [mutant phenotype: PMID 9778514]
- Mef2c acts causally upstream of or within cardiac ventricle formation (results in formation of anatomical entity primitive ventricle) [genetic interaction: PMID 19035347]
- Mef2c acts causally upstream of or within embryonic skeletal system morphogenesis [mutant phenotype: PMID 17420000]
- Mef2c acts causally upstream of or within outflow tract morphogenesis [genetic interaction: PMID 19035347]
- Mef2c acts causally upstream of or within positive regulation of transcription by RNA polymerase II (input Mir133a-1) [genetic interaction: PMID 18093911]
- Mef2c acts causally upstream of or within heart development (results in development of bulbus cordis caudal half endocardial lining) [mutant phenotype: PMID 10395786]
- Mef2c acts causally upstream of or within embryonic viscerocranium morphogenesis [mutant phenotype: PMID 17420000]
- Mef2c acts causally upstream of or within cardiac muscle cell differentiation (occurs in primitive ventricle cardiac muscle; results in acquisition of features of cardiac muscle cell) [genetic interaction: PMID 19035347]
- Mef2c acts causally upstream of or within cardiac muscle cell differentiation (results in acquisition of features of cardiac muscle cell) [genetic interaction: PMID 20691899]
- Mef2c acts causally upstream of or within smooth muscle cell differentiation [mutant phenotype: PMID 9778514]
- Mef2c acts causally upstream of or within blood vessel development (occurs in radius) [mutant phenotype: PMID 17336904]
- Mef2c acts causally upstream of or within positive regulation of transcription by RNA polymerase II (input Mir1a-2) [genetic interaction: PMID 18093911]
- Mef2c acts causally upstream of or within blood vessel development (occurs in dorsal aorta) [mutant phenotype: PMID 9778514]
- Mef2c acts causally upstream of or within positive regulation of cell proliferation in bone marrow [genetic interaction: PMID 18278031]
- Mef2c acts causally upstream of or within positive regulation of transcription by RNA polymerase II [genetic interaction: PMID 15743821]
- Mef2c acts causally upstream of or within positive regulation of transcription by RNA polymerase II (input Col10a1) [direct assay: PMID 17336904]
- Mef2c acts causally upstream of or within heart development (results in development of bulbus cordis rostral half endocardial lining) [mutant phenotype: PMID 10395786]
- Mef2c acts causally upstream of or within blood vessel development (occurs in blood vessel) [mutant phenotype: PMID 17336904]
- Mef2c acts causally upstream of or within monocyte differentiation (occurs in bone marrow; results in acquisition of features of monocyte) [mutant phenotype: PMID 18326819]
- Mef2c acts causally upstream of or within osteoblast differentiation (occurs in sternum; results in acquisition of features of osteoblast) [genetic interaction: PMID 17336904]
- Mef2c acts causally upstream of or within cell fate commitment [mutant phenotype: PMID 19169261]
- Mef2c acts causally upstream of or within skeletal muscle cell differentiation [mutant phenotype: PMID 22147266]
- Mef2c acts causally upstream of or within blood vessel development (occurs in yolk sac) [mutant phenotype: PMID 9778514]
- Mef2c acts causally upstream of or within positive regulation of DNA-templated transcription [direct assay: PMID 9738004]
- Mef2c acts causally upstream of or within negative regulation of transcription by RNA polymerase II [genetic interaction: PMID 7677753]
- Mef2c acts causally upstream of or within heart development (results in development of primitive ventricle endocardial lining) [mutant phenotype: PMID 10395786]
- Mef2c acts causally upstream of or within cardiac muscle hypertrophy in response to stress [mutant phenotype: PMID 10531040]
- Mef2c acts causally upstream of or within chondrocyte differentiation (occurs in sternum; results in acquisition of features of hypertrophic chondrocyte) [genetic interaction: PMID 17336904]
- Mef2c acts causally upstream of or within regulation of sarcomere organization [mutant phenotype: PMID 17875930]
- Mef2c acts causally upstream of or within endochondral ossification (occurs in sternum) [genetic interaction, mutant phenotype: PMID 17336904]
- Mef2c acts causally upstream of or within regulation of DNA-templated transcription [direct assay: PMID 12130539]
- Mef2c acts causally upstream of or within skeletal muscle tissue development (results in development of skeletal muscle tissue) [mutant phenotype: PMID 17786239]
- Mef2c acts causally upstream of or within heart development (results in development of common atrial chamber endocardial lining) [mutant phenotype: PMID 10395786]
- Mef2c acts causally upstream of or within cartilage morphogenesis [mutant phenotype: PMID 17420000]
- Mef2c acts causally upstream of or within roof of mouth development (results in development of secondary palate) [genetic interaction: PMID 17420000]
- Mef2c acts causally upstream of or within endochondral ossification (occurs in vertebra) [mutant phenotype: PMID 17336904]
- Mef2c acts causally upstream of or within muscle cell fate determination (occurs in skeletal muscle tissue; results in determination of slow muscle cell) [mutant phenotype: PMID 17786239]
- Mef2c acts causally upstream of or within positive regulation of transcription by RNA polymerase II (input Krt13) [genetic interaction: PMID 17420000]
- Mef2c acts causally upstream of or within endochondral ossification (occurs in supraoccipital bone) [mutant phenotype: PMID 17336904]
- Mef2c acts causally upstream of or within heart development (results in development of outflow tract endocardial tube) [mutant phenotype: PMID 10395786]
- Mef2c acts causally upstream of or within blood vessel remodeling [mutant phenotype: PMID 9162005]
- Mef2c has protein binding; input Ncoa2 [physical interaction: PMID 12130539]
- Mef2c has sequence-specific DNA binding; input Col10a1 [direct assay: PMID 17336904]
Other statements:
- Mef2c (located in nucleus) [direct assay: PMID 18086704]